Organism: Methanococcus maripaludis (strain C7 / ATCC BAA-1331)

Member: Pyridoxal 5'-phosphate synthase subunit PdxS, gene pdxS (MmarC7_1102), UniProt A6VI92, EC 4.3.3.6
  aldehydo-D-ribose 5-phosphate + D-glyceraldehyde 3-phosphate + L-glutamine = pyridoxal 5'-phosphate + L-glutamate + phosphate + 3 H2O + H(+) [RHEA:31507]
  Evidence for the pathway: by sequence model
Member: Pyridoxal 5'-phosphate synthase subunit PdxT, gene pdxT (MmarC7_0928), UniProt A6VHR9, EC 4.3.3.6, 3.5.1.2
  aldehydo-D-ribose 5-phosphate + D-glyceraldehyde 3-phosphate + L-glutamine = pyridoxal 5'-phosphate + L-glutamate + phosphate + 3 H2O + H(+) [RHEA:31507]
  L-glutamine + H2O = L-glutamate + NH4(+) [RHEA:15889]
  Evidence for the pathway: by sequence model

Pathway: pyridoxal 5'-phosphate biosynthesis (cofactor biosynthesis) in Methanococcus maripaludis (strain C7 / ATCC BAA-1331).
